Gamma-glutamyltransferase 6 (GGT6, UniProt Q6P531)

Organism: Homo sapiens
EC: 2.3.2.2; 3.4.19.13
Copies in the complex: 2

Function
Cleaves glutathione conjugates (By similarity).

Reactions catalysed
Taurine + A (5-L-glutamyl)-peptide => 5-L-Glutamyl-taurine + Peptide
S-(methyl)glutathione + Water => L-Glutamic acid + Methyl-S-Cysteinylglycine
Glutathione + L-amino acid => (5-L-Glutamyl)-L-amino acid  + Cysteinylglycine